Curated chemical-gene interactions, Comparative Toxicogenomics Database
Organism: Homo sapiens

The compound results in increased expression of protein:
- FAS, HSP90AB1, RALBP1, TNFRSF10A, TNFRSF10B (PMID 15930313)

The compound results in decreased expression of protein:
- BCL2L1, BIRC2, XIAP (PMID 15930313)

The compound results in increased activity of protein:
- CHUK, RELA (PMID 15930313)

Interactions in context:
- the compound promotes the reaction [CHUK protein binds to HSP90AB1 protein] (PMID 15930313)
- the compound results in increased degradation of and results in decreased expression of NFKBIA protein (PMID 15930313)
- acetylleucyl-leucyl-norleucinal inhibits the reaction [the compound results in increased degradation of and results in decreased expression of NFKBIA protein] (PMID 15930313)

Compound: 4-(3-(1-adamantyl)-4-hydroxyphenyl)-3-chlorocinnamic acid (MeSH C480030)
